KRT9: innate immunity interactions
Curated in InnateDB. Organism: Homo sapiens.

ADRB2 interacts with KRT9 (physical association). coimmunoprecipitation, epithelial cell, embryonic kidney cell line, PMID 23798571; affinity chromatography technology, PMID 23798571
Complex of 103 interactors (physical association). anti bait coimmunoprecipitation, peripheral blood, PMID 22278372